Antibody-Dependent Enhancement: ″Evil″ Antibodies Favorable for Viral Infections
Antibody-Dependent Enhancement: ″Evil″ Antibodies Favorable for Viral Infections. Xiaoke Yang, et al. Viruses. 2022 Aug;14(8):1739. PMC9412366, F2

The distinct innate immune response of host cells under the ADE of viral infections. The virus–antibody complex binds to and activates FcRs that upregulate dihydroacetone kinase (DAK) and autophagy-related gene 5 and 12 (Atg5-Atg12 complex); it subsequently inhibits the TLRs activation and signaling pathway. Meanwhile, IL-10 activates the suppressor of cytokine signaling (SOCS) and then inhibits the Janus kinase-signal transducer and the activator of transcription (JAK-STAT)-specific pathway, resulting in the suppression of the interferon-mediated antiviral responses of host cells. On the other hand, release of the viral genome into the cytoplasm leads to the activation of TLRs, which subsequently increases IL-1β release by activating the NF-κB signaling pathway.

Possible Homo sapiens genes, matched automatically to the figure's text: NLRP3, TBK1, IRF3, TYK2, JAK1, STAT2, IRF9
Possible Mus musculus genes, matched automatically to the figure's text: Nlrp3, Fcr, Tbk1, Irf3, Tyk2, Jak1, Stat2, Irf9
